MK2i peptide
Rattus norvegicus, Comparative Toxicogenomics Database, MeSH C540575

Interactions in context:
- MK2i peptide inhibits the reaction [TGFB1 protein results in increased expression of CCN2 protein] (PMID 20864298)
- MK2i peptide inhibits the reaction [lysophosphatidic acid results in increased phosphorylation of HSPB1 protein] (PMID 20864298)
- MK2i peptide inhibits the reaction [sodium arsenite results in increased phosphorylation of HSPB1 protein] (PMID 20864298)
